Compound: trans-4-Carboxymethylenebut-2-en-4-olide
KEGG compound C12838

[Properties]
* Formula: C6H4O4
* Exact mass: 140.0110
* Mol weight: 140.09

[Reactions]
* trans-4-Carboxymethylenebut-2-en-4-olide + H2O <=> 2-Maleylacetate (R06838, EC 3.1.1.45)
* 2-Chloro-cis,cis-muconate <=> trans-4-Carboxymethylenebut-2-en-4-olide + Hydrochloric acid (R06840, EC 5.5.1.7)

[Pathways]
* Chlorocyclohexane and chlorobenzene degradation (map00361)
* Microbial metabolism in diverse environments (map01120)

[Cross-references]
* PubChem: 583227
* NIKKAJI: J316.363F
